Regulon: AcrR regulon
Organism: Roseiflexus castenholzii DSM 13941
Source: RegPrecise 3
Regulator type: Transcription factor
Regulation mode: repressor
Size: 5 genes in 2 operons
Method: comparative genomics reconstruction; positions are relative to the first gene's start codon
Biological process: Multidrug efflux; Multidrug resistance
Regulator family: TetR
Regulator locus tag: Rcas_0269
Regulog: AcrR - Chloroflexia

Regulated operons:
Operon Cagg_0420
  Site: ACTCCTTACCGACCGGTAAGGAAA at -41 (score 6.3)
  Cagg_0420 (Rcas_2058): Multidrug transporter, MFS superfamily
Operon acrR-acrA-salX-salY
  Site: ATTCCTGACCGTTCGGTAAAGTGA at -86 (score 6.7)
  acrR (Rcas_0269): Predicted transcriptional regulator of multidrug efflux transporter, TetR family
  acrA (Rcas_0268): Probable multidrug efflux system from RND family, membrane fusion protein
  salX (Rcas_0267): ABC transporter related protein SalX
  salY (Rcas_0266): Putative cell division protein SalY
